Organism: Agrobacterium fabrum (strain C58 / ATCC 33970) (Agrobacterium tumefaciens (strain C58))

Sub-pathway: alpha-ribazole from 5,6-dimethylbenzimidazole
Step 1 of 2: Nicotinate-nucleotide--dimethylbenzimidazole phosphoribosyltransferase, gene cobT (Atu1890), UniProt Q8UE71, EC 2.4.2.21
  5,6-dimethylbenzimidazole + nicotinate beta-D-ribonucleotide = alpha-ribazole 5'-phosphate + nicotinate + H(+) [RHEA:11196]
  Function: Catalyzes the synthesis of alpha-ribazole-5'-phosphate from nicotinate mononucleotide (NAMN) and 5,6-dimethylbenzimidazole (DMB).
  Evidence for the pathway: by sequence model

Pathway: alpha-ribazole biosynthesis (nucleoside biosynthesis) in Agrobacterium fabrum (strain C58 / ATCC 33970) (Agrobacterium tumefaciens (strain C58)).
